Data on one enzyme class from the literature (BRENDA) (part 7 of 7)
Reaction: (2R)-2,3-dihydroxy-3-methylbutanoate + NADP+ = (2S)-2-hydroxy-2-methyl-3-oxobutanoate + NADPH + H+

Ki (mM):
- 0.0000222 MMV688271 pH 8.0, temperature not specified in the publication; Staphylococcus aureus [Bayaraa 2020]
- 0.0000384 MMV688271 pH 8.0, temperature not specified in the publication; Mycobacterium tuberculosis [Bayaraa 2020]
- 0.000153 MMV553002 pH 8.0, temperature not specified in the publication; Mycobacterium tuberculosis [Bayaraa 2020]
- 0.000531 MMV553002 pH 8.0, temperature not specified in the publication; Staphylococcus aureus [Bayaraa 2020]

Enzyme: EC 1.1.1.86: ketol-acid reductoisomerase (NADP+).

References:
[Bayaraa 2020] Bayaraa, T.; Kurz, J.L.; Patel, K.M.; Hussein, W.M.; Bilyj, J.K.; West, N.P.; Schenk, G.; McGeary, R.P.; Guddat, L.W. Discovery, synthesis and evaluation of a ketol-acid reductoisomerase inhibitor (2020), Chemistry, 26, 8958-8968 .